UDP-N-acetyl-alpha-D-glucosamine biosynthesis in Hyphomonas neptunium (strain ATCC 15444)

Class: Nucleotide-sugar biosynthesis

Sub-pathway: N-acetyl-alpha-D-glucosamine 1-phosphate from alpha-D-glucosamine 6-phosphate (route II)
Step 2 of 2: Bifunctional protein GlmU, gene glmU (HNE_0705), UniProt Q0C4B0, EC 2.7.7.23, 2.3.1.157
  alpha-D-glucosamine 1-phosphate + acetyl-CoA = N-acetyl-alpha-D-glucosamine 1-phosphate + CoA + H(+) [RHEA:13725]
  N-acetyl-alpha-D-glucosamine 1-phosphate + UTP + H(+) = UDP-N-acetyl-alpha-D-glucosamine + diphosphate [RHEA:13509]
  Cofactors: Mg(2+)
  Location: Cytoplasm
  Evidence for the pathway: by sequence model

Sub-pathway: UDP-N-acetyl-alpha-D-glucosamine from N-acetyl-alpha-D-glucosamine 1-phosphate
Step 1 of 1: Bifunctional protein GlmU, gene glmU (HNE_0705), UniProt Q0C4B0, EC 2.7.7.23, 2.3.1.157
  alpha-D-glucosamine 1-phosphate + acetyl-CoA = N-acetyl-alpha-D-glucosamine 1-phosphate + CoA + H(+) [RHEA:13725]
  N-acetyl-alpha-D-glucosamine 1-phosphate + UTP + H(+) = UDP-N-acetyl-alpha-D-glucosamine + diphosphate [RHEA:13509]
  Cofactors: Mg(2+)
  Location: Cytoplasm
  Evidence for the pathway: by sequence model
